MNXR150789: glycyrrhetaldehyde,[reduced NADPH---hemoprotein reductase]:oxygen oxidoreductase (30-hydroxylating)

Reaction: glycyrrhetinate (MNXM1365666) + [Oxidized NADPH---hemoprotein reductase] (MNXM729103) + H2O (WATER) = [Reduced NADPH---hemoprotein reductase] (MNXM728239) + O2 (MNXM735438) + glycyrrhetaldehyde (MNXM741708)
Not balanced or not checked.
Compounds:
- glycyrrhetinate (MNXM1365666; chebi:17573), C30H45O4, charge -1, SMILES CC1(C)[C@@H](O)CC[C@]2(C)[C@H]3C(=O)C=C4[C@@H]5C[C@@](C)(C(=O)[O-])CC[C@]5(C)CC[C@@]4(C)[C@]3(C)CC[C@@H]12
- [Oxidized NADPH---hemoprotein reductase] (MNXM729103; keggC:C03161)
- H2O (WATER; mnx:WATER), H2O, charge 0, SMILES [H]O[H]
- [Reduced NADPH---hemoprotein reductase] (MNXM728239; keggC:C03024)
- O2 (MNXM735438; chebi:15379), O2, charge 0, SMILES O=O
- glycyrrhetaldehyde (MNXM741708; chebi:71577), C30H46O3, charge 0, SMILES CC1(C)[C@@H](O)CC[C@]2(C)[C@H]3C(=O)C=C4[C@@H]5C[C@@](C)(C=O)CC[C@]5(C)CC[C@@]4(C)[C@]3(C)CC[C@@H]12
EC numbers: 1.14.14.115 (11-oxo-beta-amyrin 30-oxidase)

The same reaction in each source database:
- KEGG R10315 (glycyrrhetaldehyde,[reduced NADPH---hemoprotein reductase]:oxygen oxidoreductase (30-hydroxylating)): Glycyrrhetaldehyde + Oxygen + [Reduced NADPH---hemoprotein reductase] <=> Glycyrrhetinate + [Oxidized NADPH---hemoprotein reductase] + H2O
